Transcription factor: JAZF1 (JAZF zinc finger 1)
Species: Homo sapiens
Database: CollecTRI
Content: signed transcription factor to target gene interactions collected from curated and text-mined resources

Repressed targets (1):
- MEF2C (myocyte enhancer factor 2C): Pavlidis2021; PMID 26101156
